Organism: Homo sapiens

Ligands in cell-cell communication lists:
- Adenosine triphosphate: listed by MetaLinksDB; metabolite inhibition; score 977
- Aldosterone: listed by MetaLinksDB; metabolite activation; score 936

Receptor: SCNN1G
Protein name: Epithelial sodium channel subunit gamma